MNXR176241: NDP-2,6-dideoxy-4-hexulose 5-epimerase

Reaction: NDP-26-dideoxy-D-threo-4-hexulose (MNXM588046) = NDP-26-dideoxy-L-erythro-4-hexulose (MNXM588047)
Mass and charge balanced.
Compounds:
- NDP-26-dideoxy-D-threo-4-hexulose (MNXM588046; seedM:cpd27647), C11H16O12P2*2, charge -2, SMILES [*][C@@H]1[C@H](O)[C@@H](COP(=O)([O-])OP(=O)([O-])O[C@@H]2C[C@@H](O)C(=O)[C@@H](C)O2)O[C@H]1[*]
- NDP-26-dideoxy-L-erythro-4-hexulose (MNXM588047; seedM:cpd27648), C11H16O12P2*2, charge -2, SMILES [*][C@@H]1[C@H](O)[C@@H](COP(=O)([O-])OP(=O)([O-])O[C@@H]2C[C@@H](O)C(=O)[C@H](C)O2)O[C@H]1[*]
EC numbers: 5.3.1.-

The same reaction in each source database:
- ModelSEED rxn22298 (NDP-2,6-dideoxy-4-hexulose 5-epimerase; RXN-11993.c): NDP-26-dideoxy-D-threo-4-hexulose = NDP-26-dideoxy-L-erythro-4-hexulose
